A compound

Properties
- Formula: C7H13N5O2R2

Reactions
- S-Adenosyl-L-methionine + this compound <=> S-Adenosyl-L-homocysteine + Histone N(omega)-methyl-L-arginine (R04718)

Name of this compound: Histone L-arginine
KEGG compound C05206
Also called: Histone-arginine

Comment
- Generic compound in reaction hierarchy

Cross-references
- PubChem: 7611
- ChEBI: 5735
